Smith2013 - Regulation of Insulin Signalling by Oxidative Stress (BioModels BIOMD0000000474) (part 3 of 8)

Organism: Rattus
Publication: PMID 23705851
Annotated as: GO:1900407, GO:0008286, DOID:9351

Smith2013 - Regulation of Insulin Signalling by Oxidative Stress
The model describes insulin signalling (in rodent adipocytes), which includes in addition to the core pathway, the transcriptional feedback through the Forkhead box type O (FOXO) transcription factor and interaction with oxidative stress.
This model is described in the article:
Computational modelling of the regulation of Insulin signalling by oxidative stress.
Smith GR, Shanley DP.
BMC Syst Biol. 2013 May 24;7:41.
Abstract:
BACKGROUND: Existing models of insulin signalling focus on short term dynamics, rather than the longer term dynamics necessary to understand many physiologically relevant behaviours. We have developed a model of insulin signalling in rodent adipocytes that includes both transcriptional feedback through the Forkhead box type O (FOXO) transcription factor, and interaction with oxidative stress, in addition to the core pathway. In the model Reactive Oxygen Species are both generated endogenously and can be applied externally. They regulate signalling though inhibition of phosphatases and induction of the activity of Stress Activated Protein Kinases, which themselves modulate feedbacks to insulin signalling and FOXO.
RESULTS: Insulin and oxidative stress combined produce a lower degree of activation of insulin signalling than insulin alone. Fasting (nutrient withdrawal) and weak oxidative stress upregulate antioxidant defences while stronger oxidative stress leads to a short term activation of insulin signalling but if prolonged can have other effects including degradation of the insulin receptor substrate (IRS1) and FOXO. At high insulin the protective effect of moderate oxidative stress may disappear.
CONCLUSION: Our model is consistent with a wide range of experimental data, some of which is difficult to explain. Oxidative stress can have effects that are both up- and down-regulatory on insulin signalling. Our model therefore shows the complexity of the interaction between the two pathways and highlights the need for such integrated computational models to give insight into the dysregulation of insulin signalling along with more data at the individual level.A complete SBML model file can be downloaded from BIOMODELS (https://www.ebi.ac.uk/biomodels-main) with unique identifier MODEL1212210000.Other files and scripts are available as additional files with this journal article and can be downloaded from https://github.com/graham1034/Smith2012_insulin_signalling.

149. conversion of dnabound_Foxo1_Pa0_Pd1_Pe1_pUb1 to dnabound_Foxo1_Pa1_Pd1_Pe1_pUb1 by Akt_P2: dnabound_Foxo1_Pa0_Pd1_Pe1_pUb1 [dnabound] => dnabound_Foxo1_Pa1_Pd1_Pe1_pUb1 [dnabound]
   modifiers: Akt_P2 [cytoplasm] (raises the rate), dnabound_Foxo1_Pa0_Pd1_Pe1_pUb1 [dnabound]
   rate = dnabound * function_149(Akt_P2, cytoplasm, dnabound, dnabound_Foxo1_Pa0_Pd1_Pe1_pUb1, kkin)
   with kkin = 0.0003
150. conversion of cytoplasm_Foxo1_Pa0_Pd0_Pe0_pUb0 to cytoplasm_Foxo1_Pa1_Pd0_Pe0_pUb0 by SGK: cytoplasm_Foxo1_Pa0_Pd0_Pe0_pUb0 [cytoplasm] => cytoplasm_Foxo1_Pa1_Pd0_Pe0_pUb0 [cytoplasm]
   modifiers: SGK [cytoplasm] (raises the rate), cytoplasm_Foxo1_Pa0_Pd0_Pe0_pUb0 [cytoplasm]
   rate = cytoplasm * function_150(SGK, cytoplasm, cytoplasm_Foxo1_Pa0_Pd0_Pe0_pUb0, kkin)
   with kkin = 0.0003
151. conversion of nucleus_Foxo1_Pa0_Pd0_Pe0_pUb0 to nucleus_Foxo1_Pa1_Pd0_Pe0_pUb0 by SGK: nucleus_Foxo1_Pa0_Pd0_Pe0_pUb0 [nucleus] => nucleus_Foxo1_Pa1_Pd0_Pe0_pUb0 [nucleus]
   modifiers: SGK [cytoplasm] (raises the rate), nucleus_Foxo1_Pa0_Pd0_Pe0_pUb0 [nucleus]
   rate = nucleus * function_151(SGK, cytoplasm, kkin, nucleus, nucleus_Foxo1_Pa0_Pd0_Pe0_pUb0)
   with kkin = 0.0003
152. conversion of dnabound_Foxo1_Pa0_Pd0_Pe0_pUb0 to dnabound_Foxo1_Pa1_Pd0_Pe0_pUb0 by SGK: dnabound_Foxo1_Pa0_Pd0_Pe0_pUb0 [dnabound] => dnabound_Foxo1_Pa1_Pd0_Pe0_pUb0 [dnabound]
   modifiers: SGK [cytoplasm] (raises the rate), dnabound_Foxo1_Pa0_Pd0_Pe0_pUb0 [dnabound]
   rate = dnabound * function_152(SGK, cytoplasm, dnabound, dnabound_Foxo1_Pa0_Pd0_Pe0_pUb0, kkin)
   with kkin = 0.0003
153. conversion of cytoplasm_Foxo1_Pa0_Pd0_Pe0_pUb1 to cytoplasm_Foxo1_Pa1_Pd0_Pe0_pUb1 by SGK: cytoplasm_Foxo1_Pa0_Pd0_Pe0_pUb1 [cytoplasm] => cytoplasm_Foxo1_Pa1_Pd0_Pe0_pUb1 [cytoplasm]
   modifiers: SGK [cytoplasm] (raises the rate), cytoplasm_Foxo1_Pa0_Pd0_Pe0_pUb1 [cytoplasm]
   rate = cytoplasm * function_153(SGK, cytoplasm, cytoplasm_Foxo1_Pa0_Pd0_Pe0_pUb1, kkin)
   with kkin = 0.0003
154. conversion of nucleus_Foxo1_Pa0_Pd0_Pe0_pUb1 to nucleus_Foxo1_Pa1_Pd0_Pe0_pUb1 by SGK: nucleus_Foxo1_Pa0_Pd0_Pe0_pUb1 [nucleus] => nucleus_Foxo1_Pa1_Pd0_Pe0_pUb1 [nucleus]
   modifiers: SGK [cytoplasm] (raises the rate), nucleus_Foxo1_Pa0_Pd0_Pe0_pUb1 [nucleus]
   rate = nucleus * function_154(SGK, cytoplasm, kkin, nucleus, nucleus_Foxo1_Pa0_Pd0_Pe0_pUb1)
   with kkin = 0.0003
155. conversion of dnabound_Foxo1_Pa0_Pd0_Pe0_pUb1 to dnabound_Foxo1_Pa1_Pd0_Pe0_pUb1 by SGK: dnabound_Foxo1_Pa0_Pd0_Pe0_pUb1 [dnabound] => dnabound_Foxo1_Pa1_Pd0_Pe0_pUb1 [dnabound]
   modifiers: SGK [cytoplasm] (raises the rate), dnabound_Foxo1_Pa0_Pd0_Pe0_pUb1 [dnabound]
   rate = dnabound * function_155(SGK, cytoplasm, dnabound, dnabound_Foxo1_Pa0_Pd0_Pe0_pUb1, kkin)
   with kkin = 0.0003
156. conversion of cytoplasm_Foxo1_Pa0_Pd0_Pe1_pUb0 to cytoplasm_Foxo1_Pa1_Pd0_Pe1_pUb0 by SGK: cytoplasm_Foxo1_Pa0_Pd0_Pe1_pUb0 [cytoplasm] => cytoplasm_Foxo1_Pa1_Pd0_Pe1_pUb0 [cytoplasm]
   modifiers: SGK [cytoplasm] (raises the rate), cytoplasm_Foxo1_Pa0_Pd0_Pe1_pUb0 [cytoplasm]
   rate = cytoplasm * function_156(SGK, cytoplasm, cytoplasm_Foxo1_Pa0_Pd0_Pe1_pUb0, kkin)
   with kkin = 0.0003
157. conversion of nucleus_Foxo1_Pa0_Pd0_Pe1_pUb0 to nucleus_Foxo1_Pa1_Pd0_Pe1_pUb0 by SGK: nucleus_Foxo1_Pa0_Pd0_Pe1_pUb0 [nucleus] => nucleus_Foxo1_Pa1_Pd0_Pe1_pUb0 [nucleus]
   modifiers: SGK [cytoplasm] (raises the rate), nucleus_Foxo1_Pa0_Pd0_Pe1_pUb0 [nucleus]
   rate = nucleus * function_157(SGK, cytoplasm, kkin, nucleus, nucleus_Foxo1_Pa0_Pd0_Pe1_pUb0)
   with kkin = 0.0003
158. conversion of dnabound_Foxo1_Pa0_Pd0_Pe1_pUb0 to dnabound_Foxo1_Pa1_Pd0_Pe1_pUb0 by SGK: dnabound_Foxo1_Pa0_Pd0_Pe1_pUb0 [dnabound] => dnabound_Foxo1_Pa1_Pd0_Pe1_pUb0 [dnabound]
   modifiers: SGK [cytoplasm] (raises the rate), dnabound_Foxo1_Pa0_Pd0_Pe1_pUb0 [dnabound]
   rate = dnabound * function_158(SGK, cytoplasm, dnabound, dnabound_Foxo1_Pa0_Pd0_Pe1_pUb0, kkin)
   with kkin = 0.0003
159. conversion of cytoplasm_Foxo1_Pa0_Pd0_Pe1_pUb1 to cytoplasm_Foxo1_Pa1_Pd0_Pe1_pUb1 by SGK: cytoplasm_Foxo1_Pa0_Pd0_Pe1_pUb1 [cytoplasm] => cytoplasm_Foxo1_Pa1_Pd0_Pe1_pUb1 [cytoplasm]
   modifiers: SGK [cytoplasm] (raises the rate), cytoplasm_Foxo1_Pa0_Pd0_Pe1_pUb1 [cytoplasm]
   rate = cytoplasm * function_159(SGK, cytoplasm, cytoplasm_Foxo1_Pa0_Pd0_Pe1_pUb1, kkin)
   with kkin = 0.0003
160. conversion of nucleus_Foxo1_Pa0_Pd0_Pe1_pUb1 to nucleus_Foxo1_Pa1_Pd0_Pe1_pUb1 by SGK: nucleus_Foxo1_Pa0_Pd0_Pe1_pUb1 [nucleus] => nucleus_Foxo1_Pa1_Pd0_Pe1_pUb1 [nucleus]
   modifiers: SGK [cytoplasm] (raises the rate), nucleus_Foxo1_Pa0_Pd0_Pe1_pUb1 [nucleus]
   rate = nucleus * function_160(SGK, cytoplasm, kkin, nucleus, nucleus_Foxo1_Pa0_Pd0_Pe1_pUb1)
   with kkin = 0.0003
161. conversion of dnabound_Foxo1_Pa0_Pd0_Pe1_pUb1 to dnabound_Foxo1_Pa1_Pd0_Pe1_pUb1 by SGK: dnabound_Foxo1_Pa0_Pd0_Pe1_pUb1 [dnabound] => dnabound_Foxo1_Pa1_Pd0_Pe1_pUb1 [dnabound]
   modifiers: SGK [cytoplasm] (raises the rate), dnabound_Foxo1_Pa0_Pd0_Pe1_pUb1 [dnabound]
   rate = dnabound * function_161(SGK, cytoplasm, dnabound, dnabound_Foxo1_Pa0_Pd0_Pe1_pUb1, kkin)
   with kkin = 0.0003
162. conversion of cytoplasm_Foxo1_Pa0_Pd1_Pe0_pUb0 to cytoplasm_Foxo1_Pa1_Pd1_Pe0_pUb0 by SGK: cytoplasm_Foxo1_Pa0_Pd1_Pe0_pUb0 [cytoplasm] => cytoplasm_Foxo1_Pa1_Pd1_Pe0_pUb0 [cytoplasm]
   modifiers: SGK [cytoplasm] (raises the rate), cytoplasm_Foxo1_Pa0_Pd1_Pe0_pUb0 [cytoplasm]
   rate = cytoplasm * function_162(SGK, cytoplasm, cytoplasm_Foxo1_Pa0_Pd1_Pe0_pUb0, kkin)
   with kkin = 0.0003
163. conversion of nucleus_Foxo1_Pa0_Pd1_Pe0_pUb0 to nucleus_Foxo1_Pa1_Pd1_Pe0_pUb0 by SGK: nucleus_Foxo1_Pa0_Pd1_Pe0_pUb0 [nucleus] => nucleus_Foxo1_Pa1_Pd1_Pe0_pUb0 [nucleus]
   modifiers: SGK [cytoplasm] (raises the rate), nucleus_Foxo1_Pa0_Pd1_Pe0_pUb0 [nucleus]
   rate = nucleus * function_163(SGK, cytoplasm, kkin, nucleus, nucleus_Foxo1_Pa0_Pd1_Pe0_pUb0)
   with kkin = 0.0003
164. conversion of dnabound_Foxo1_Pa0_Pd1_Pe0_pUb0 to dnabound_Foxo1_Pa1_Pd1_Pe0_pUb0 by SGK: dnabound_Foxo1_Pa0_Pd1_Pe0_pUb0 [dnabound] => dnabound_Foxo1_Pa1_Pd1_Pe0_pUb0 [dnabound]
   modifiers: SGK [cytoplasm] (raises the rate), dnabound_Foxo1_Pa0_Pd1_Pe0_pUb0 [dnabound]
   rate = dnabound * function_164(SGK, cytoplasm, dnabound, dnabound_Foxo1_Pa0_Pd1_Pe0_pUb0, kkin)
   with kkin = 0.0003
165. conversion of cytoplasm_Foxo1_Pa0_Pd1_Pe0_pUb1 to cytoplasm_Foxo1_Pa1_Pd1_Pe0_pUb1 by SGK: cytoplasm_Foxo1_Pa0_Pd1_Pe0_pUb1 [cytoplasm] => cytoplasm_Foxo1_Pa1_Pd1_Pe0_pUb1 [cytoplasm]
   modifiers: SGK [cytoplasm] (raises the rate), cytoplasm_Foxo1_Pa0_Pd1_Pe0_pUb1 [cytoplasm]
   rate = cytoplasm * function_165(SGK, cytoplasm, cytoplasm_Foxo1_Pa0_Pd1_Pe0_pUb1, kkin)
   with kkin = 0.0003
166. conversion of nucleus_Foxo1_Pa0_Pd1_Pe0_pUb1 to nucleus_Foxo1_Pa1_Pd1_Pe0_pUb1 by SGK: nucleus_Foxo1_Pa0_Pd1_Pe0_pUb1 [nucleus] => nucleus_Foxo1_Pa1_Pd1_Pe0_pUb1 [nucleus]
   modifiers: SGK [cytoplasm] (raises the rate), nucleus_Foxo1_Pa0_Pd1_Pe0_pUb1 [nucleus]
   rate = nucleus * function_166(SGK, cytoplasm, kkin, nucleus, nucleus_Foxo1_Pa0_Pd1_Pe0_pUb1)
   with kkin = 0.0003
167. conversion of dnabound_Foxo1_Pa0_Pd1_Pe0_pUb1 to dnabound_Foxo1_Pa1_Pd1_Pe0_pUb1 by SGK: dnabound_Foxo1_Pa0_Pd1_Pe0_pUb1 [dnabound] => dnabound_Foxo1_Pa1_Pd1_Pe0_pUb1 [dnabound]
   modifiers: SGK [cytoplasm] (raises the rate), dnabound_Foxo1_Pa0_Pd1_Pe0_pUb1 [dnabound]
   rate = dnabound * function_167(SGK, cytoplasm, dnabound, dnabound_Foxo1_Pa0_Pd1_Pe0_pUb1, kkin)
   with kkin = 0.0003
168. conversion of cytoplasm_Foxo1_Pa0_Pd1_Pe1_pUb0 to cytoplasm_Foxo1_Pa1_Pd1_Pe1_pUb0 by SGK: cytoplasm_Foxo1_Pa0_Pd1_Pe1_pUb0 [cytoplasm] => cytoplasm_Foxo1_Pa1_Pd1_Pe1_pUb0 [cytoplasm]
   modifiers: SGK [cytoplasm] (raises the rate), cytoplasm_Foxo1_Pa0_Pd1_Pe1_pUb0 [cytoplasm]
   rate = cytoplasm * function_168(SGK, cytoplasm, cytoplasm_Foxo1_Pa0_Pd1_Pe1_pUb0, kkin)
   with kkin = 0.0003
169. conversion of nucleus_Foxo1_Pa0_Pd1_Pe1_pUb0 to nucleus_Foxo1_Pa1_Pd1_Pe1_pUb0 by SGK: nucleus_Foxo1_Pa0_Pd1_Pe1_pUb0 [nucleus] => nucleus_Foxo1_Pa1_Pd1_Pe1_pUb0 [nucleus]
   modifiers: SGK [cytoplasm] (raises the rate), nucleus_Foxo1_Pa0_Pd1_Pe1_pUb0 [nucleus]
   rate = nucleus * function_169(SGK, cytoplasm, kkin, nucleus, nucleus_Foxo1_Pa0_Pd1_Pe1_pUb0)
   with kkin = 0.0003
170. conversion of dnabound_Foxo1_Pa0_Pd1_Pe1_pUb0 to dnabound_Foxo1_Pa1_Pd1_Pe1_pUb0 by SGK: dnabound_Foxo1_Pa0_Pd1_Pe1_pUb0 [dnabound] => dnabound_Foxo1_Pa1_Pd1_Pe1_pUb0 [dnabound]
   modifiers: SGK [cytoplasm] (raises the rate), dnabound_Foxo1_Pa0_Pd1_Pe1_pUb0 [dnabound]
   rate = dnabound * function_170(SGK, cytoplasm, dnabound, dnabound_Foxo1_Pa0_Pd1_Pe1_pUb0, kkin)
   with kkin = 0.0003
171. conversion of cytoplasm_Foxo1_Pa0_Pd1_Pe1_pUb1 to cytoplasm_Foxo1_Pa1_Pd1_Pe1_pUb1 by SGK: cytoplasm_Foxo1_Pa0_Pd1_Pe1_pUb1 [cytoplasm] => cytoplasm_Foxo1_Pa1_Pd1_Pe1_pUb1 [cytoplasm]
   modifiers: SGK [cytoplasm] (raises the rate), cytoplasm_Foxo1_Pa0_Pd1_Pe1_pUb1 [cytoplasm]
   rate = cytoplasm * function_171(SGK, cytoplasm, cytoplasm_Foxo1_Pa0_Pd1_Pe1_pUb1, kkin)
   with kkin = 0.0003
172. conversion of nucleus_Foxo1_Pa0_Pd1_Pe1_pUb1 to nucleus_Foxo1_Pa1_Pd1_Pe1_pUb1 by SGK: nucleus_Foxo1_Pa0_Pd1_Pe1_pUb1 [nucleus] => nucleus_Foxo1_Pa1_Pd1_Pe1_pUb1 [nucleus]
   modifiers: SGK [cytoplasm] (raises the rate), nucleus_Foxo1_Pa0_Pd1_Pe1_pUb1 [nucleus]
   rate = nucleus * function_172(SGK, cytoplasm, kkin, nucleus, nucleus_Foxo1_Pa0_Pd1_Pe1_pUb1)
   with kkin = 0.0003
173. conversion of dnabound_Foxo1_Pa0_Pd1_Pe1_pUb1 to dnabound_Foxo1_Pa1_Pd1_Pe1_pUb1 by SGK: dnabound_Foxo1_Pa0_Pd1_Pe1_pUb1 [dnabound] => dnabound_Foxo1_Pa1_Pd1_Pe1_pUb1 [dnabound]
   modifiers: SGK [cytoplasm] (raises the rate), dnabound_Foxo1_Pa0_Pd1_Pe1_pUb1 [dnabound]
   rate = dnabound * function_173(SGK, cytoplasm, dnabound, dnabound_Foxo1_Pa0_Pd1_Pe1_pUb1, kkin)
   with kkin = 0.0003
174. conversion of cytoplasm_Foxo1_Pa1_Pd0_Pe0_pUb0 to cytoplasm_Foxo1_Pa0_Pd0_Pe0_pUb0 by PP2A: cytoplasm_Foxo1_Pa1_Pd0_Pe0_pUb0 [cytoplasm] => cytoplasm_Foxo1_Pa0_Pd0_Pe0_pUb0 [cytoplasm]
   modifiers: PP2A [cytoplasm] (raises the rate), cytoplasm_Foxo1_Pa1_Pd0_Pe0_pUb0 [cytoplasm]
   rate = cytoplasm * function_174(PP2A, cytoplasm, cytoplasm_Foxo1_Pa1_Pd0_Pe0_pUb0, kdephos)
   with kdephos = 1e-06
175. conversion of nucleus_Foxo1_Pa1_Pd0_Pe0_pUb0 to nucleus_Foxo1_Pa0_Pd0_Pe0_pUb0 by PP2A: nucleus_Foxo1_Pa1_Pd0_Pe0_pUb0 [nucleus] => nucleus_Foxo1_Pa0_Pd0_Pe0_pUb0 [nucleus]
   modifiers: PP2A [cytoplasm] (raises the rate), nucleus_Foxo1_Pa1_Pd0_Pe0_pUb0 [nucleus]
   rate = nucleus * function_175(PP2A, cytoplasm, kdephos, nucleus, nucleus_Foxo1_Pa1_Pd0_Pe0_pUb0)
   with kdephos = 1e-06
176. conversion of dnabound_Foxo1_Pa1_Pd0_Pe0_pUb0 to dnabound_Foxo1_Pa0_Pd0_Pe0_pUb0 by PP2A: dnabound_Foxo1_Pa1_Pd0_Pe0_pUb0 [dnabound] => dnabound_Foxo1_Pa0_Pd0_Pe0_pUb0 [dnabound]
   modifiers: PP2A [cytoplasm] (raises the rate), dnabound_Foxo1_Pa1_Pd0_Pe0_pUb0 [dnabound]
   rate = dnabound * function_176(PP2A, cytoplasm, dnabound, dnabound_Foxo1_Pa1_Pd0_Pe0_pUb0, kdephos)
   with kdephos = 1e-06
177. conversion of cytoplasm_Foxo1_Pa1_Pd0_Pe0_pUb1 to cytoplasm_Foxo1_Pa0_Pd0_Pe0_pUb1 by PP2A: cytoplasm_Foxo1_Pa1_Pd0_Pe0_pUb1 [cytoplasm] => cytoplasm_Foxo1_Pa0_Pd0_Pe0_pUb1 [cytoplasm]
   modifiers: PP2A [cytoplasm] (raises the rate), cytoplasm_Foxo1_Pa1_Pd0_Pe0_pUb1 [cytoplasm]
   rate = cytoplasm * function_177(PP2A, cytoplasm, cytoplasm_Foxo1_Pa1_Pd0_Pe0_pUb1, kdephos)
   with kdephos = 1e-06
178. conversion of nucleus_Foxo1_Pa1_Pd0_Pe0_pUb1 to nucleus_Foxo1_Pa0_Pd0_Pe0_pUb1 by PP2A: nucleus_Foxo1_Pa1_Pd0_Pe0_pUb1 [nucleus] => nucleus_Foxo1_Pa0_Pd0_Pe0_pUb1 [nucleus]
   modifiers: PP2A [cytoplasm] (raises the rate), nucleus_Foxo1_Pa1_Pd0_Pe0_pUb1 [nucleus]
   rate = nucleus * function_178(PP2A, cytoplasm, kdephos, nucleus, nucleus_Foxo1_Pa1_Pd0_Pe0_pUb1)
   with kdephos = 1e-06
179. conversion of dnabound_Foxo1_Pa1_Pd0_Pe0_pUb1 to dnabound_Foxo1_Pa0_Pd0_Pe0_pUb1 by PP2A: dnabound_Foxo1_Pa1_Pd0_Pe0_pUb1 [dnabound] => dnabound_Foxo1_Pa0_Pd0_Pe0_pUb1 [dnabound]
   modifiers: PP2A [cytoplasm] (raises the rate), dnabound_Foxo1_Pa1_Pd0_Pe0_pUb1 [dnabound]
   rate = dnabound * function_179(PP2A, cytoplasm, dnabound, dnabound_Foxo1_Pa1_Pd0_Pe0_pUb1, kdephos)
   with kdephos = 1e-06
180. conversion of cytoplasm_Foxo1_Pa1_Pd0_Pe1_pUb0 to cytoplasm_Foxo1_Pa0_Pd0_Pe1_pUb0 by PP2A: cytoplasm_Foxo1_Pa1_Pd0_Pe1_pUb0 [cytoplasm] => cytoplasm_Foxo1_Pa0_Pd0_Pe1_pUb0 [cytoplasm]
   modifiers: PP2A [cytoplasm] (raises the rate), cytoplasm_Foxo1_Pa1_Pd0_Pe1_pUb0 [cytoplasm]
   rate = cytoplasm * function_180(PP2A, cytoplasm, cytoplasm_Foxo1_Pa1_Pd0_Pe1_pUb0, kdephos)
   with kdephos = 1e-06
181. conversion of nucleus_Foxo1_Pa1_Pd0_Pe1_pUb0 to nucleus_Foxo1_Pa0_Pd0_Pe1_pUb0 by PP2A: nucleus_Foxo1_Pa1_Pd0_Pe1_pUb0 [nucleus] => nucleus_Foxo1_Pa0_Pd0_Pe1_pUb0 [nucleus]
   modifiers: PP2A [cytoplasm] (raises the rate), nucleus_Foxo1_Pa1_Pd0_Pe1_pUb0 [nucleus]
   rate = nucleus * function_181(PP2A, cytoplasm, kdephos, nucleus, nucleus_Foxo1_Pa1_Pd0_Pe1_pUb0)
   with kdephos = 1e-06
182. conversion of dnabound_Foxo1_Pa1_Pd0_Pe1_pUb0 to dnabound_Foxo1_Pa0_Pd0_Pe1_pUb0 by PP2A: dnabound_Foxo1_Pa1_Pd0_Pe1_pUb0 [dnabound] => dnabound_Foxo1_Pa0_Pd0_Pe1_pUb0 [dnabound]
   modifiers: PP2A [cytoplasm] (raises the rate), dnabound_Foxo1_Pa1_Pd0_Pe1_pUb0 [dnabound]
   rate = dnabound * function_182(PP2A, cytoplasm, dnabound, dnabound_Foxo1_Pa1_Pd0_Pe1_pUb0, kdephos)
   with kdephos = 1e-06
183. conversion of cytoplasm_Foxo1_Pa1_Pd0_Pe1_pUb1 to cytoplasm_Foxo1_Pa0_Pd0_Pe1_pUb1 by PP2A: cytoplasm_Foxo1_Pa1_Pd0_Pe1_pUb1 [cytoplasm] => cytoplasm_Foxo1_Pa0_Pd0_Pe1_pUb1 [cytoplasm]
   modifiers: PP2A [cytoplasm] (raises the rate), cytoplasm_Foxo1_Pa1_Pd0_Pe1_pUb1 [cytoplasm]
   rate = cytoplasm * function_183(PP2A, cytoplasm, cytoplasm_Foxo1_Pa1_Pd0_Pe1_pUb1, kdephos)
   with kdephos = 1e-06
184. conversion of nucleus_Foxo1_Pa1_Pd0_Pe1_pUb1 to nucleus_Foxo1_Pa0_Pd0_Pe1_pUb1 by PP2A: nucleus_Foxo1_Pa1_Pd0_Pe1_pUb1 [nucleus] => nucleus_Foxo1_Pa0_Pd0_Pe1_pUb1 [nucleus]
   modifiers: PP2A [cytoplasm] (raises the rate), nucleus_Foxo1_Pa1_Pd0_Pe1_pUb1 [nucleus]
   rate = nucleus * function_184(PP2A, cytoplasm, kdephos, nucleus, nucleus_Foxo1_Pa1_Pd0_Pe1_pUb1)
   with kdephos = 1e-06
185. conversion of dnabound_Foxo1_Pa1_Pd0_Pe1_pUb1 to dnabound_Foxo1_Pa0_Pd0_Pe1_pUb1 by PP2A: dnabound_Foxo1_Pa1_Pd0_Pe1_pUb1 [dnabound] => dnabound_Foxo1_Pa0_Pd0_Pe1_pUb1 [dnabound]
   modifiers: PP2A [cytoplasm] (raises the rate), dnabound_Foxo1_Pa1_Pd0_Pe1_pUb1 [dnabound]
   rate = dnabound * function_185(PP2A, cytoplasm, dnabound, dnabound_Foxo1_Pa1_Pd0_Pe1_pUb1, kdephos)
   with kdephos = 1e-06
186. conversion of cytoplasm_Foxo1_Pa1_Pd1_Pe0_pUb0 to cytoplasm_Foxo1_Pa0_Pd1_Pe0_pUb0 by PP2A: cytoplasm_Foxo1_Pa1_Pd1_Pe0_pUb0 [cytoplasm] => cytoplasm_Foxo1_Pa0_Pd1_Pe0_pUb0 [cytoplasm]
   modifiers: PP2A [cytoplasm] (raises the rate), cytoplasm_Foxo1_Pa1_Pd1_Pe0_pUb0 [cytoplasm]
   rate = cytoplasm * function_186(PP2A, cytoplasm, cytoplasm_Foxo1_Pa1_Pd1_Pe0_pUb0, kdephos)
   with kdephos = 1e-06
187. conversion of nucleus_Foxo1_Pa1_Pd1_Pe0_pUb0 to nucleus_Foxo1_Pa0_Pd1_Pe0_pUb0 by PP2A: nucleus_Foxo1_Pa1_Pd1_Pe0_pUb0 [nucleus] => nucleus_Foxo1_Pa0_Pd1_Pe0_pUb0 [nucleus]
   modifiers: PP2A [cytoplasm] (raises the rate), nucleus_Foxo1_Pa1_Pd1_Pe0_pUb0 [nucleus]
   rate = nucleus * function_187(PP2A, cytoplasm, kdephos, nucleus, nucleus_Foxo1_Pa1_Pd1_Pe0_pUb0)
   with kdephos = 1e-06
188. conversion of dnabound_Foxo1_Pa1_Pd1_Pe0_pUb0 to dnabound_Foxo1_Pa0_Pd1_Pe0_pUb0 by PP2A: dnabound_Foxo1_Pa1_Pd1_Pe0_pUb0 [dnabound] => dnabound_Foxo1_Pa0_Pd1_Pe0_pUb0 [dnabound]
   modifiers: PP2A [cytoplasm] (raises the rate), dnabound_Foxo1_Pa1_Pd1_Pe0_pUb0 [dnabound]
   rate = dnabound * function_188(PP2A, cytoplasm, dnabound, dnabound_Foxo1_Pa1_Pd1_Pe0_pUb0, kdephos)
   with kdephos = 1e-06
189. conversion of cytoplasm_Foxo1_Pa1_Pd1_Pe0_pUb1 to cytoplasm_Foxo1_Pa0_Pd1_Pe0_pUb1 by PP2A: cytoplasm_Foxo1_Pa1_Pd1_Pe0_pUb1 [cytoplasm] => cytoplasm_Foxo1_Pa0_Pd1_Pe0_pUb1 [cytoplasm]
   modifiers: PP2A [cytoplasm] (raises the rate), cytoplasm_Foxo1_Pa1_Pd1_Pe0_pUb1 [cytoplasm]
   rate = cytoplasm * function_189(PP2A, cytoplasm, cytoplasm_Foxo1_Pa1_Pd1_Pe0_pUb1, kdephos)
   with kdephos = 1e-06
190. conversion of nucleus_Foxo1_Pa1_Pd1_Pe0_pUb1 to nucleus_Foxo1_Pa0_Pd1_Pe0_pUb1 by PP2A: nucleus_Foxo1_Pa1_Pd1_Pe0_pUb1 [nucleus] => nucleus_Foxo1_Pa0_Pd1_Pe0_pUb1 [nucleus]
   modifiers: PP2A [cytoplasm] (raises the rate), nucleus_Foxo1_Pa1_Pd1_Pe0_pUb1 [nucleus]
   rate = nucleus * function_190(PP2A, cytoplasm, kdephos, nucleus, nucleus_Foxo1_Pa1_Pd1_Pe0_pUb1)
   with kdephos = 1e-06
191. conversion of dnabound_Foxo1_Pa1_Pd1_Pe0_pUb1 to dnabound_Foxo1_Pa0_Pd1_Pe0_pUb1 by PP2A: dnabound_Foxo1_Pa1_Pd1_Pe0_pUb1 [dnabound] => dnabound_Foxo1_Pa0_Pd1_Pe0_pUb1 [dnabound]
   modifiers: PP2A [cytoplasm] (raises the rate), dnabound_Foxo1_Pa1_Pd1_Pe0_pUb1 [dnabound]
   rate = dnabound * function_191(PP2A, cytoplasm, dnabound, dnabound_Foxo1_Pa1_Pd1_Pe0_pUb1, kdephos)
   with kdephos = 1e-06
192. conversion of cytoplasm_Foxo1_Pa1_Pd1_Pe1_pUb0 to cytoplasm_Foxo1_Pa0_Pd1_Pe1_pUb0 by PP2A: cytoplasm_Foxo1_Pa1_Pd1_Pe1_pUb0 [cytoplasm] => cytoplasm_Foxo1_Pa0_Pd1_Pe1_pUb0 [cytoplasm]
   modifiers: PP2A [cytoplasm] (raises the rate), cytoplasm_Foxo1_Pa1_Pd1_Pe1_pUb0 [cytoplasm]
   rate = cytoplasm * function_192(PP2A, cytoplasm, cytoplasm_Foxo1_Pa1_Pd1_Pe1_pUb0, kdephos)
   with kdephos = 1e-06
193. conversion of nucleus_Foxo1_Pa1_Pd1_Pe1_pUb0 to nucleus_Foxo1_Pa0_Pd1_Pe1_pUb0 by PP2A: nucleus_Foxo1_Pa1_Pd1_Pe1_pUb0 [nucleus] => nucleus_Foxo1_Pa0_Pd1_Pe1_pUb0 [nucleus]
   modifiers: PP2A [cytoplasm] (raises the rate), nucleus_Foxo1_Pa1_Pd1_Pe1_pUb0 [nucleus]
   rate = nucleus * function_193(PP2A, cytoplasm, kdephos, nucleus, nucleus_Foxo1_Pa1_Pd1_Pe1_pUb0)
   with kdephos = 1e-06
194. conversion of dnabound_Foxo1_Pa1_Pd1_Pe1_pUb0 to dnabound_Foxo1_Pa0_Pd1_Pe1_pUb0 by PP2A: dnabound_Foxo1_Pa1_Pd1_Pe1_pUb0 [dnabound] => dnabound_Foxo1_Pa0_Pd1_Pe1_pUb0 [dnabound]
   modifiers: PP2A [cytoplasm] (raises the rate), dnabound_Foxo1_Pa1_Pd1_Pe1_pUb0 [dnabound]
   rate = dnabound * function_194(PP2A, cytoplasm, dnabound, dnabound_Foxo1_Pa1_Pd1_Pe1_pUb0, kdephos)
   with kdephos = 1e-06
195. conversion of cytoplasm_Foxo1_Pa1_Pd1_Pe1_pUb1 to cytoplasm_Foxo1_Pa0_Pd1_Pe1_pUb1 by PP2A: cytoplasm_Foxo1_Pa1_Pd1_Pe1_pUb1 [cytoplasm] => cytoplasm_Foxo1_Pa0_Pd1_Pe1_pUb1 [cytoplasm]
   modifiers: PP2A [cytoplasm] (raises the rate), cytoplasm_Foxo1_Pa1_Pd1_Pe1_pUb1 [cytoplasm]
   rate = cytoplasm * function_195(PP2A, cytoplasm, cytoplasm_Foxo1_Pa1_Pd1_Pe1_pUb1, kdephos)
   with kdephos = 1e-06
196. conversion of nucleus_Foxo1_Pa1_Pd1_Pe1_pUb1 to nucleus_Foxo1_Pa0_Pd1_Pe1_pUb1 by PP2A: nucleus_Foxo1_Pa1_Pd1_Pe1_pUb1 [nucleus] => nucleus_Foxo1_Pa0_Pd1_Pe1_pUb1 [nucleus]
   modifiers: PP2A [cytoplasm] (raises the rate), nucleus_Foxo1_Pa1_Pd1_Pe1_pUb1 [nucleus]
   rate = nucleus * function_196(PP2A, cytoplasm, kdephos, nucleus, nucleus_Foxo1_Pa1_Pd1_Pe1_pUb1)
   with kdephos = 1e-06
197. conversion of dnabound_Foxo1_Pa1_Pd1_Pe1_pUb1 to dnabound_Foxo1_Pa0_Pd1_Pe1_pUb1 by PP2A: dnabound_Foxo1_Pa1_Pd1_Pe1_pUb1 [dnabound] => dnabound_Foxo1_Pa0_Pd1_Pe1_pUb1 [dnabound]
   modifiers: PP2A [cytoplasm] (raises the rate), dnabound_Foxo1_Pa1_Pd1_Pe1_pUb1 [dnabound]
   rate = dnabound * function_197(PP2A, cytoplasm, dnabound, dnabound_Foxo1_Pa1_Pd1_Pe1_pUb1, kdephos)
   with kdephos = 1e-06
198. conversion of cytoplasm_Foxo1_Pa0_Pd0_Pe0_pUb0 to cytoplasm_Foxo1_Pa0_Pd1_Pe0_pUb0 by IKK_P: cytoplasm_Foxo1_Pa0_Pd0_Pe0_pUb0 [cytoplasm] => cytoplasm_Foxo1_Pa0_Pd1_Pe0_pUb0 [cytoplasm]
   modifiers: IKK_P [cytoplasm] (raises the rate), cytoplasm_Foxo1_Pa0_Pd0_Pe0_pUb0 [cytoplasm]
   rate = cytoplasm * function_198(IKK_P, by_ikk_phos_factor, cytoplasm, cytoplasm_Foxo1_Pa0_Pd0_Pe0_pUb0, kkin)
   with kkin = 5e-05
199. conversion of nucleus_Foxo1_Pa0_Pd0_Pe0_pUb0 to nucleus_Foxo1_Pa0_Pd1_Pe0_pUb0 by IKK_P: nucleus_Foxo1_Pa0_Pd0_Pe0_pUb0 [nucleus] => nucleus_Foxo1_Pa0_Pd1_Pe0_pUb0 [nucleus]
   modifiers: IKK_P [cytoplasm] (raises the rate), nucleus_Foxo1_Pa0_Pd0_Pe0_pUb0 [nucleus]
   rate = nucleus * function_199(IKK_P, by_ikk_phos_factor, cytoplasm, kkin, nucleus, nucleus_Foxo1_Pa0_Pd0_Pe0_pUb0)
   with kkin = 5e-05
200. conversion of dnabound_Foxo1_Pa0_Pd0_Pe0_pUb0 to dnabound_Foxo1_Pa0_Pd1_Pe0_pUb0 by IKK_P: dnabound_Foxo1_Pa0_Pd0_Pe0_pUb0 [dnabound] => dnabound_Foxo1_Pa0_Pd1_Pe0_pUb0 [dnabound]
   modifiers: IKK_P [cytoplasm] (raises the rate), dnabound_Foxo1_Pa0_Pd0_Pe0_pUb0 [dnabound]
   rate = dnabound * function_200(IKK_P, by_ikk_phos_factor, cytoplasm, dnabound, dnabound_Foxo1_Pa0_Pd0_Pe0_pUb0, kkin)
   with kkin = 5e-05
201. conversion of cytoplasm_Foxo1_Pa0_Pd0_Pe0_pUb1 to cytoplasm_Foxo1_Pa0_Pd1_Pe0_pUb1 by IKK_P: cytoplasm_Foxo1_Pa0_Pd0_Pe0_pUb1 [cytoplasm] => cytoplasm_Foxo1_Pa0_Pd1_Pe0_pUb1 [cytoplasm]
   modifiers: IKK_P [cytoplasm] (raises the rate), cytoplasm_Foxo1_Pa0_Pd0_Pe0_pUb1 [cytoplasm]
   rate = cytoplasm * function_201(IKK_P, by_ikk_phos_factor, cytoplasm, cytoplasm_Foxo1_Pa0_Pd0_Pe0_pUb1, kkin)
   with kkin = 5e-05
202. conversion of nucleus_Foxo1_Pa0_Pd0_Pe0_pUb1 to nucleus_Foxo1_Pa0_Pd1_Pe0_pUb1 by IKK_P: nucleus_Foxo1_Pa0_Pd0_Pe0_pUb1 [nucleus] => nucleus_Foxo1_Pa0_Pd1_Pe0_pUb1 [nucleus]
   modifiers: IKK_P [cytoplasm] (raises the rate), nucleus_Foxo1_Pa0_Pd0_Pe0_pUb1 [nucleus]
   rate = nucleus * function_202(IKK_P, by_ikk_phos_factor, cytoplasm, kkin, nucleus, nucleus_Foxo1_Pa0_Pd0_Pe0_pUb1)
   with kkin = 5e-05
203. conversion of dnabound_Foxo1_Pa0_Pd0_Pe0_pUb1 to dnabound_Foxo1_Pa0_Pd1_Pe0_pUb1 by IKK_P: dnabound_Foxo1_Pa0_Pd0_Pe0_pUb1 [dnabound] => dnabound_Foxo1_Pa0_Pd1_Pe0_pUb1 [dnabound]
   modifiers: IKK_P [cytoplasm] (raises the rate), dnabound_Foxo1_Pa0_Pd0_Pe0_pUb1 [dnabound]
   rate = dnabound * function_203(IKK_P, by_ikk_phos_factor, cytoplasm, dnabound, dnabound_Foxo1_Pa0_Pd0_Pe0_pUb1, kkin)
   with kkin = 5e-05
204. conversion of cytoplasm_Foxo1_Pa0_Pd0_Pe1_pUb0 to cytoplasm_Foxo1_Pa0_Pd1_Pe1_pUb0 by IKK_P: cytoplasm_Foxo1_Pa0_Pd0_Pe1_pUb0 [cytoplasm] => cytoplasm_Foxo1_Pa0_Pd1_Pe1_pUb0 [cytoplasm]
   modifiers: IKK_P [cytoplasm] (raises the rate), cytoplasm_Foxo1_Pa0_Pd0_Pe1_pUb0 [cytoplasm]
   rate = cytoplasm * function_204(IKK_P, by_ikk_phos_factor, cytoplasm, cytoplasm_Foxo1_Pa0_Pd0_Pe1_pUb0, kkin)
   with kkin = 5e-05
205. conversion of nucleus_Foxo1_Pa0_Pd0_Pe1_pUb0 to nucleus_Foxo1_Pa0_Pd1_Pe1_pUb0 by IKK_P: nucleus_Foxo1_Pa0_Pd0_Pe1_pUb0 [nucleus] => nucleus_Foxo1_Pa0_Pd1_Pe1_pUb0 [nucleus]
   modifiers: IKK_P [cytoplasm] (raises the rate), nucleus_Foxo1_Pa0_Pd0_Pe1_pUb0 [nucleus]
   rate = nucleus * function_205(IKK_P, by_ikk_phos_factor, cytoplasm, kkin, nucleus, nucleus_Foxo1_Pa0_Pd0_Pe1_pUb0)
   with kkin = 5e-05
206. conversion of dnabound_Foxo1_Pa0_Pd0_Pe1_pUb0 to dnabound_Foxo1_Pa0_Pd1_Pe1_pUb0 by IKK_P: dnabound_Foxo1_Pa0_Pd0_Pe1_pUb0 [dnabound] => dnabound_Foxo1_Pa0_Pd1_Pe1_pUb0 [dnabound]
   modifiers: IKK_P [cytoplasm] (raises the rate), dnabound_Foxo1_Pa0_Pd0_Pe1_pUb0 [dnabound]
   rate = dnabound * function_206(IKK_P, by_ikk_phos_factor, cytoplasm, dnabound, dnabound_Foxo1_Pa0_Pd0_Pe1_pUb0, kkin)
   with kkin = 5e-05
207. conversion of cytoplasm_Foxo1_Pa0_Pd0_Pe1_pUb1 to cytoplasm_Foxo1_Pa0_Pd1_Pe1_pUb1 by IKK_P: cytoplasm_Foxo1_Pa0_Pd0_Pe1_pUb1 [cytoplasm] => cytoplasm_Foxo1_Pa0_Pd1_Pe1_pUb1 [cytoplasm]
   modifiers: IKK_P [cytoplasm] (raises the rate), cytoplasm_Foxo1_Pa0_Pd0_Pe1_pUb1 [cytoplasm]
   rate = cytoplasm * function_207(IKK_P, by_ikk_phos_factor, cytoplasm, cytoplasm_Foxo1_Pa0_Pd0_Pe1_pUb1, kkin)
   with kkin = 5e-05
208. conversion of nucleus_Foxo1_Pa0_Pd0_Pe1_pUb1 to nucleus_Foxo1_Pa0_Pd1_Pe1_pUb1 by IKK_P: nucleus_Foxo1_Pa0_Pd0_Pe1_pUb1 [nucleus] => nucleus_Foxo1_Pa0_Pd1_Pe1_pUb1 [nucleus]
   modifiers: IKK_P [cytoplasm] (raises the rate), nucleus_Foxo1_Pa0_Pd0_Pe1_pUb1 [nucleus]
   rate = nucleus * function_208(IKK_P, by_ikk_phos_factor, cytoplasm, kkin, nucleus, nucleus_Foxo1_Pa0_Pd0_Pe1_pUb1)
   with kkin = 5e-05
209. conversion of dnabound_Foxo1_Pa0_Pd0_Pe1_pUb1 to dnabound_Foxo1_Pa0_Pd1_Pe1_pUb1 by IKK_P: dnabound_Foxo1_Pa0_Pd0_Pe1_pUb1 [dnabound] => dnabound_Foxo1_Pa0_Pd1_Pe1_pUb1 [dnabound]
   modifiers: IKK_P [cytoplasm] (raises the rate), dnabound_Foxo1_Pa0_Pd0_Pe1_pUb1 [dnabound]
   rate = dnabound * function_209(IKK_P, by_ikk_phos_factor, cytoplasm, dnabound, dnabound_Foxo1_Pa0_Pd0_Pe1_pUb1, kkin)
   with kkin = 5e-05
210. conversion of cytoplasm_Foxo1_Pa0_Pd1_Pe0_pUb0 to cytoplasm_Foxo1_Pa0_Pd0_Pe0_pUb0 by PP2A: cytoplasm_Foxo1_Pa0_Pd1_Pe0_pUb0 [cytoplasm] => cytoplasm_Foxo1_Pa0_Pd0_Pe0_pUb0 [cytoplasm]
   modifiers: PP2A [cytoplasm] (raises the rate), cytoplasm_Foxo1_Pa0_Pd1_Pe0_pUb0 [cytoplasm]
   rate = cytoplasm * function_210(PP2A, cytoplasm, cytoplasm_Foxo1_Pa0_Pd1_Pe0_pUb0, kdephos)
   with kdephos = 1e-06
211. conversion of nucleus_Foxo1_Pa0_Pd1_Pe0_pUb0 to nucleus_Foxo1_Pa0_Pd0_Pe0_pUb0 by PP2A: nucleus_Foxo1_Pa0_Pd1_Pe0_pUb0 [nucleus] => nucleus_Foxo1_Pa0_Pd0_Pe0_pUb0 [nucleus]
   modifiers: PP2A [cytoplasm] (raises the rate), nucleus_Foxo1_Pa0_Pd1_Pe0_pUb0 [nucleus]
   rate = nucleus * function_211(PP2A, cytoplasm, kdephos, nucleus, nucleus_Foxo1_Pa0_Pd1_Pe0_pUb0)
   with kdephos = 1e-06